MNXR180129: RXN-3541

Reaction: Ascorbate radical (MNXM1106980) + 2 H2O (WATER) = L-ascorbate (MNXM727871) + O2 (MNXM735438)
Not balanced or not checked.
Compounds:
- Ascorbate radical (MNXM1106980; seedM:cpd00766)
- H2O (WATER; mnx:WATER), H2O, charge 0, SMILES [H]O[H]
- L-ascorbate (MNXM727871; chebi:38290), C6H7O6, charge -1, SMILES O=C1O[C@H]([C@@H](O)CO)C([O-])=C1O
- O2 (MNXM735438; chebi:15379), O2, charge 0, SMILES O=O
EC numbers: 1.10.3.3 (L-ascorbate oxidase)

The same reaction in each source database:
- ModelSEED rxn32278 (RXN-3541; rxn1136_m): O2 + L-Ascorbate + 2 H+ = 2 H2O + Ascorbate radical
- ModelSEED rxn32279 (RXN-3541; rxn1136_p): O2 + L-Ascorbate + 2 H+ = 2 H2O + Ascorbate radical
